Regulated entity: ETV5
Type: protein
Organism: Homo sapiens
Identifier: P41161
Protein name: ETS translocation variant 5

Curated causal relations that act on it:
1. PRKACA (cAMP-dependent protein kinase catalytic subunit alpha) up-regulates the activity of ETV5 by phosphorylation at Ser367 (PPYQRRGsLQLWQFL).
  Evidence (PMID 11682477; Homo sapiens, RK-13 cell): We further show that the increase in erm transcriptional activity after pka phosphorylation is closely correlated with a drastic reduction in the dna binding of the transcription factor. These results indicate that the phosphorylation of erm by pka is involved in erm-mediated transcription and suggest that the activation of erm is probably related to conformational changes.
2. SLK (STE20-like serine/threonine-protein kinase) up-regulates the activity of ETV5 by phosphorylation.
  Evidence (PMID 24958772; Homo sapiens): Here, we report that the direct activation of the three mammalian ERMs by the Ste20-like kinase (SLK) is crucial for guiding the mitotic spindle toward the expected orientation in two mammalian models of oriented cell division: micropatterned cells and apical progenitors of the mouse neocortex. SLK directly phosphorylates mammalian ERMs and controls their cortical activation in mitosis.
3. UBE2I (SUMO-conjugating enzyme UBC9) down-regulates ETV5 by sumoylation.
  Evidence (PMID 15857832; Homo sapiens): Here we show that erm interacts with the sumo-conjugating enzyme ubc9 and is modified by sumo. We further show that sumo modification of this ets transcription factor affects its ability to activate transcription.
4. NFIA (Nuclear factor 1 A-type) down-regulates the quantity of ETV5 by transcriptional regulation.
  Evidence (PMID 31838646; Mus musculus): By integrating transcriptomic profiling (RNA-seq) of Nfia- and Nfix-deficient GNPs with epigenomic profiling (ChIP-seq against NFIA, NFIB and NFIX, and DNase I hypersensitivity assays), we reveal that these transcription factors share a large set of potential transcriptional targets, suggestive of complementary roles for these NFI family members in promoting neural development
5. NFIB (Nuclear factor 1 B-type) down-regulates the quantity of ETV5 by transcriptional regulation.
  Evidence (PMID 31838646; Mus musculus): By integrating transcriptomic profiling (RNA-seq) of Nfia- and Nfix-deficient GNPs with epigenomic profiling (ChIP-seq against NFIA, NFIB and NFIX, and DNase I hypersensitivity assays), we reveal that these transcription factors share a large set of potential transcriptional targets, suggestive of complementary roles for these NFI family members in promoting neural development
6. NFIX (Nuclear factor 1 X-type) down-regulates the quantity of ETV5 by transcriptional regulation.
  Evidence (PMID 31838646; Mus musculus): By integrating transcriptomic profiling (RNA-seq) of Nfia- and Nfix-deficient GNPs with epigenomic profiling (ChIP-seq against NFIA, NFIB and NFIX, and DNase I hypersensitivity assays), we reveal that these transcription factors share a large set of potential transcriptional targets, suggestive of complementary roles for these NFI family members in promoting neural development